A lipid-related gene of Arabidopsis thaliana (LIPID MAPS Proteome Database).

EC Number: 5.3.99.6
Summary: Encodes allene oxide cyclase. One of four genes in Arabidopsis that encode this enzyme, which catalyzes an essential step in jasmonic acid biosynthesis. Gene expression is reduced during senescence, a process that involves jasmonic acid signalling pathway.
Catalytic Activity: (9Z)-(13S)-12,13-epoxyoctadeca-9,11,15- trienoate = (15Z)-12-oxophyto-10,15-dienoate.
Function: Involved in the production of 12-oxo-phytodienoic acid (OPDA), a precursor of jasmonic acid.
Induction: Low local and systemic induction by wounding. {ECO:0000269 PubMed:12777050}.
Similarity: Belongs to the allene oxide cyclase family. {ECO:0000305}.
Subcellular Location: Plastid, chloroplast {ECO:0000269 PubMed:12777050}.
Tissue Specificity: Highly expressed in fully developed leaves. {ECO:0000269 PubMed:12777050}.
KEGG pathways: Metabolic pathways; alpha-Linolenic acid metabolism
BioCyc pathways: jasmonic acid biosynthesis
GO function: allene-oxide cyclase activity (ISS)
GO process: jasmonic acid biosynthetic process (TAS)
GO component: chloroplast (IDA); plasma membrane (IDA)
Domains: Allene oxide cyclase

Name of this entry: AOC4, allene oxide cyclase 4 (Arabidopsis thaliana).